Equation: L-lysyl(20)-[histone H4] + 3 S-adenosyl-L-methionine = N(6),N(6),N(6)-trimethyl-L-lysyl(20)-[histone H4] + 3 S-adenosyl-L-homocysteine + 3 H(+)
Left side:
- L-lysyl(20)-[histone H4]: GENERIC:15554; reactive part L-lysine residue (CHEBI:29969, position 20)
- 3 x S-adenosyl-L-methionine [S-adenosyl-L-methionine zwitterion]: CHEBI:59789; formula C15H23N6O5S, charge 1; SMILES C[S+](CC[C@H]([NH3+])C(=O)[O-])C[C@H]1O[C@@H](n2cnc3c(N)ncnc32)[C@H](O)[C@@H]1O
Right side:
- N(6),N(6),N(6)-trimethyl-L-lysyl(20)-[histone H4]: GENERIC:15998; reactive part N(6),N(6),N(6)-trimethyl-L-lysine residue (CHEBI:61961, position 20)
- 3 x S-adenosyl-L-homocysteine [S-adenosyl-L-homocysteine zwitterion]: CHEBI:57856; formula C14H20N6O5S, charge 0; SMILES Nc1ncnc2c1ncn2[C@@H]1O[C@H](CSCC[C@H]([NH3+])C(=O)[O-])[C@@H](O)[C@H]1O
- 3 x H(+) [hydron]: CHEBI:15378; formula H, charge 1; SMILES [H+]
Reaction SMILES (left to right): *N[C@@H](CCCC[NH3+])C(*)=O.C[S+](CC[C@H]([NH3+])C(=O)[O-])C[C@H]1O[C@@H](N2C=NC3=C2N=CN=C3N)[C@H](O)[C@@H]1O.C[S+](CC[C@H]([NH3+])C(=O)[O-])C[C@H]1O[C@@H](N2C=NC3=C2N=CN=C3N)[C@H](O)[C@@H]1O.C[S+](CC[C@H]([NH3+])C(=O)[O-])C[C@H]1O[C@@H](N2C=NC3=C2N=CN=C3N)[C@H](O)[C@@H]1O>>*N[C@@H](CCCC[N+](C)(C)C)C(*)=O.NC1=NC=NC2=C1N=CN2[C@@H]1O[C@H](CSCC[C@H]([NH3+])C(=O)[O-])[C@@H](O)[C@H]1O.NC1=NC=NC2=C1N=CN2[C@@H]1O[C@H](CSCC[C@H]([NH3+])C(=O)[O-])[C@@H](O)[C@H]1O.NC1=NC=NC2=C1N=CN2[C@@H]1O[C@H](CSCC[C@H]([NH3+])C(=O)[O-])[C@@H](O)[C@H]1O.[H+].[H+].[H+]
Status: approved, chemically balanced.
Specific form of: L-lysyl-[protein] + 3 S-adenosyl-L-methionine = N(6),N(6),N(6)-trimethyl-L-lysyl-[protein] + 3 S-adenosyl-L-homocysteine + 3 H(+) (RHEA:54192)

Enzymes curated in Swiss-Prot (16 proteins, 16 organisms):
- Schizosaccharomyces pombe (strain 972 / ATCC 24843) (Fission yeast): set9 (Q9USK2; experimental; PMID:15550243)
- Aspergillus fumigatus (strain ATCC MYA-4609 / CBS 101355 / FGSC A1100 / Af293) (Neosartorya fumigata): set9 (Q4X1W8; by similarity)
- Aspergillus nidulans (strain FGSC A4 / ATCC 38163 / CBS 112.46 / NRRL 194 / M139) (Emericella nidulans): set9 (Q5AZY3; by similarity)
- Aspergillus oryzae (strain ATCC 42149 / RIB 40) (Yellow koji mold): set9 (Q2TZH4; by similarity)
- Aspergillus terreus (strain NIH 2624 / FGSC A1156): set9 (Q0C9E6; by similarity)
- Chaetomium globosum (strain ATCC 6205 / CBS 148.51 / DSM 1962 / NBRC 6347 / NRRL 1970) (Soil fungus): SET9 (Q2H8D5; by similarity)
- Coccidioides immitis (strain RS) (Valley fever fungus): SET9 (Q1E9C0; by similarity)
- Danio rerio (Zebrafish) (Brachydanio rerio): smyd5 (F1RET2; by similarity)
- Gallus gallus (Chicken): SMYD5 (Q5ZIZ2; by similarity)
- Gibberella zeae (strain ATCC MYA-4620 / CBS 123657 / FGSC 9075 / NRRL 31084 / PH-1) (Wheat head blight fungus) (Fusarium graminearum): SET9 (Q4I8C9; by similarity)
- Homo sapiens (Human): SMYD5 (Q6GMV2; by similarity)
- Mus musculus (Mouse): Smyd5 (Q3TYX3; curator inference; PMID:22921934, PMID:28951459)
- Neurospora crassa (strain ATCC 24698 / 74-OR23-1A / CBS 708.71 / DSM 1257 / FGSC 987): hlm-1 (Q7SBJ9; by similarity)
- Parastagonospora nodorum (strain SN15 / ATCC MYA-4574 / FGSC 10173) (Glume blotch fungus) (Phaeosphaeria nodorum): SET9 (Q0U3A4; by similarity)
- Xenopus laevis (African clawed frog): smyd5 (Q6GPQ4; by similarity)
- Yarrowia lipolytica (strain CLIB 122 / E 150) (Yeast) (Candida lipolytica): SET9 (Q6C519; by similarity)

Literature: PMID:15550243

Enzyme classification: EC 2.1.1.372, [histone H4]-lysine(20) N-trimethyltransferase
Gene Ontology function: GO:0140943 histone H4K20 trimethyltransferase activity
Cross-references: MetaCyc RXN-21597
Comment: Multi-step reaction: RHEA:60344 + RHEA:60348 + RHEA:61992
Rhea entry RHEA:64456.
